two disacharide linked murein units, pentapeptide crosslinked tetrapeptide (A2pm->D-ala) (middle of chain) (cpd15514) in ModelSEED biochemistry

formula C77H117N15O40, charge -4, mass 1891.0; SMILES CC(=O)NC1=COC(CO)C2OC3OC(CO)C(OC4OC(CO)C(OC5OC(CO)C(O)C(O)C5NC(C)=O)C(OC(C)C(=O)NC(C)C(=O)NC(CCC(=O)[O-])C(=O)NC(CCCC([NH3+])C(=O)[O-])C(=O)NC(C)C(=O)NC(C(=O)[O-])CCCC(C(=O)NC(C)C(=O)NC(C)C(=O)[O-])NC(=O)C(CCC(=O)[O-])NC(=O)C(C)NC(=O)C(C)OC12)C4NC(C)=O)C(O)C3NC(C)=O; InChIKey NQXCJQVWBSGGNW-UHFFFAOYSA-J

MetaCyc CPD0-2278; BiGG murein5px4p

Formed in:
- two linked disacharide pentapeptide murein units (uncrosslinked, middle of chain) => H2O + D-Alanine + two disacharide linked murein units, pentapeptide crosslinked tetrapeptide (A2pm->D-ala) (middle of chain) (rxn08887)
- two linked disacharide pentapeptide and tetrapeptide murein units (uncrosslinked, middle of chain) => 2 H2O + two disacharide linked murein units, pentapeptide crosslinked tetrapeptide (A2pm->D-ala) (middle of chain) (rxn08897)
Consumed in:
- H2O + two disacharide linked murein units, pentapeptide crosslinked tetrapeptide (A2pm->D-ala) (middle of chain) <=> D-Alanine + two disacharide linked murein units, tetrapeptide corsslinked tetrapeptide (A2pm->D-ala) (middle of chain) (rxn08890, EC 3.4.16.4)
- H2O + two disacharide linked murein units, pentapeptide crosslinked tetrapeptide (A2pm->D-ala) (middle of chain) <=> Ala-Ala + two disacharide linked murein units, tripeptide crosslinked tetrapeptide (A2pm->D-ala) (middle of chain) (rxn08926, EC 3.4.17.13)